Curated chemical-gene interactions, Comparative Toxicogenomics Database
Organism: Rattus rattus

Interactions in context:
- VKORC1 protein mutant form results in decreased susceptibility to the compound (PMID 25847836)

Compound: bromadiolone (MeSH C021636)
